Reaction: 1-20:5(5Z,8Z,11Z,14Z,17Z)-2-lysophosphatidylcholine + (7Z,10Z,13Z,16Z,19Z)-docosapentaenoyl-CoA = Phosphatidylcholine(20:5(5Z,8Z,11Z,14Z,17Z)/22:5(7Z,10Z,13Z,16Z,19Z)) + CoA
Not balanced or not checked.

The same reaction in each source database:
- BiGG: Coenzyme A + Phosphatidylcholine(20:5(5Z,8Z,11Z,14Z,17Z)/22:5(7Z,10Z,13Z,16Z,19Z)) = 1-20:5(5Z,8Z,11Z,14Z,17Z)-2-lysophosphatidylcholine + (7Z,10Z,13Z,16Z,19Z)-docosapentaenoyl-CoA

Names: 2-lysophosphatidylcholine O-acyl transferase (20:5(5Z,8Z,11Z,14Z,17Z)/22:5(7Z,10Z,13Z,16Z,19Z))

Source identifiers: BiGG LPCAT_EPA_DPA_sn2_c
MetaNetX MNXR159246
